Pathway figure: GLP-1 stimulates glucose-dependent mitochondrial ATP production by initiating an increase of [Ca2+]i
Paper: Epac: A New cAMP-Binding Protein in Support of Glucagon-Like Peptide-1 Receptor–Mediated Signal Transduction in the Pancreatic β-Cell. George G. Holz. Diabetes. ;53(1):5-13. PMC3012130, F5
Text mining of the figure suggests these Homo sapiens genes: PRKAR1A, PRKACG, PRKACB, RAPGEF3, PRKAR2A, PRKAR1B, PRKAR2B, PRKACA

Caption: GLP-1 stimulates glucose-dependent mitochondrial ATP production by initiating an increase of [Ca2+]i. In this model, the dual actions of GLP-1 to promote depolarization-induced Ca2+ influx and to release Ca2+ from intracellular stores result in an increase of intramitochondrial [Ca2+] and a stimulation of Ca2+-sensitive mitochondrial dehydrogenases (). These dehydrogenases are components of the TCA cycle and NADH-linked shuttles. Modest changes of cytosolic [Ca2+], as do occur in response to CICR, produce a large increase of intramitochondrial [Ca2+] due to the activity of the mitochondrial uniporter Ca2+ transport mechanism. Therefore, the concentration of Ca2+ within the mitochondria reaches a level commensurate with the affinity of these dehydrogenases for Ca2+. Note that depolarization-induced Ca2+ influx in response to GLP-1 results from an inhibitory action of the hormone at KATP channels (). This effect is PKA mediated () and may also result from direct interactions of Epac with SUR1 (). The release of Ca2+ from intracellular Ca2+ stores results from stimulatory actions of GLP-1 at RYRs and IP3-Rs. Both types of Ca2+ release channels are regulated by PKA (,), whereas current evidence suggests a selective action of Epac at RYR (,). It has yet to be determined if the increase of [ATP]i measured in response to GLP-1 is of sufficient magnitude to result in the inhibition of KATP channels, thereby facilitating the triggering pathway of glucose-dependent insulin secretion. It is also not certain if ATP generated in this manner exerts a direct effect at the insulin secretory granules, thereby facilitating granule transport, priming, and exocytosis via the amplification pathway of insulin secretion.
